EC 3.1.1.4: phospholipase A2 (BRENDA) (part 17 of 22)
Reaction: phosphatidylcholine + H2O = 1-acylglycerophosphocholine + a carboxylate

Protein in Crotalus durissus terrificus: South American rattlesnake [Santos 2007]; P24027 [Marchi-Salvador 2008]; studied in [Vieira 2013]
Natural substrates and products in Crotalus durissus terrificus: crotoxin, a potent neurotoxin from the venom of the Brazilian rattlesnake, exists as a heterodimer formed between a phospholipase A2 and a catalytically inactive acidic phospholipase A2 analogue crotapotin, overview [Santos 2007]; crotoxin is a heterodimeric molecular complex related to important envenomation effects, as neurological disorders, myotoxicity, and renal failure [Marchi-Salvador 2008]
Substrates and products in Crotalus durissus terrificus: egg yolk + H2O -> ? [Vieira 2013]; NBD-phosphatidylcholine + H2O -> ? [Vieira 2013]
Metals and ions in Crotalus durissus terrificus: Ca2+ (dependent on) [Marchi-Salvador 2008]; Ca2+ (activating, sequence contains a Ca2+-binding loop) [Vieira 2013]
Inhibitors (-) in Crotalus durissus terrificus: EDTA [Vieira 2013]
Function in Crotalus durissus terrificus: physiological function (isoform intercro does not not affect the amplitude of indirectly evoked twitches within 90 min of contact with mice phrenic-diaphragm preparation) [Vieira 2013]
Source tissue in Crotalus durissus terrificus: venom [Santos 2007, Marchi-Salvador 2008, Vieira 2013]
Subunits in Crotalus durissus terrificus: dimer (1 * 14350, phospholipase A2 subunit, + 1 * 9490, crotapin subunit) [Santos 2007]; crotoxin, a potent neurotoxin from the venom of the South American rattlesnake, exists as a heterodimer formed between a phospholipase A2 and a catalytically inactive acidic phospholipase A2 analogue crotapotin, crotapotin consists of three polypeptide chains linked together by disulfide bridges and acts as an inhibitory chaperone subunit that prevents promiscuous interactions of the phospholipase with phospholipids on membrane surfaces other than its target membrane, overview [Santos 2007]; heterodimer (the enzyme is composed of subunit crotoxin B, a basic Asp49-PLA2, and an acidic, nontoxic, and nonenzymatic component crotoxin A) [Marchi-Salvador 2008]; the isolated subunit B forms tetramers, Ser1 and Glu92 of subunit B monomers play an important role in the oligomerization, structure analysis, overview [Marchi-Salvador 2008]; x * 14000, SS-PAGE, isoforms of 14246 Da, 14188 Da, 14284 Da, mass spectrometry [Vieira 2013]
Molecular weight in Crotalus durissus terrificus: 9490 Da (1 * 14350, phospholipase A2 subunit, + 1 * 9490, crotapin subunit) [Santos 2007]; 14350 Da (1 * 14350, phospholipase A2 subunit, + 1 * 9490, crotapin subunit) [Santos 2007]; 14000 Da (x * 14000, SS-PAGE, isoforms of 14246 Da, 14188 Da, 14284 Da, mass spectrometry) [Vieira 2013]
pH optimum in Crotalus durissus terrificus: 9 (optimum around pH 9) [Vieira 2013]
pI in Crotalus durissus terrificus: 3.4 (crotapin subunit, sequence calculation) [Santos 2007]; 8.2 (phospholipase A2 subunit, sequence calculation) [Santos 2007]
Crystal structure in Crotalus durissus terrificus: purified crotoxin, 10 mg/ml protein in 20 mM TrisHCl buffer, pH 8.0, hanging-drop vapour-diffusion method, 0.001 ml of protein and of reservoir solution are mixed and equilibrated against 1 ml of reservoir solution containing 0.1 M Tris-HCl pH 8.5 and 8% w/v PEG 8000 within 17 days, or of reservoir solution containing 0.05 M cadmium sulfate, 0.1 M HEPES, pH 7.5, and 1 M sodium acetate within within 30 days, or of reservoir solution containing 28% v/v PEG 400, 0.1 M HEPES pH 7.5, 0.2 M calcium chloride dehydrate and 3-9% v/v glycerol, X-ray diffraction structure determination and analysis at 1.75-2.6 A resolution [Santos 2007]; purified subunit B with bound Ca2+, 18°C, X-ray diffraction structure determination and analysis at 2.28 A resolution, quaternary assembling modelling [Marchi-Salvador 2008]
Purification in Crotalus durissus terrificus: from venom [Vieira 2013]
Names used in Crotalus durissus terrificus: crotoxin [Santos 2007, Marchi-Salvador 2008]; PLA2 [Santos 2007]; Cdt PLA2 (subunit B) [Marchi-Salvador 2008]; Cro [Marchi-Salvador 2008]; crotapotin (subunit A) [Marchi-Salvador 2008]; intercro [Vieira 2013]

Protein in Daboia russelii russelii: Indian Russell's viper [Maity 2007]; P59071 (Indian Russell's viper, chain viper) [Chandra 2011]
Reaction and mechanism in Daboia russelii russelii: phosphatidylcholine + H2O = 1-acylglycerophosphocholine + a carboxylate (the active site His48 is conserved in all venom PLA2s) [Maity 2007]
Natural substrates and products in Daboia russelii russelii: the PLA2, i.e. RVV-7, is the basic toxin of Russells viper venom, it shows cytotoxic activity with B16F10 melanoma cells, it inhibits trypsin, but not chymotrypsin or bromelain, overview [Maity 2007]; soya lecithin + H2O -> ? [Chandra 2011]
Substrates and products in Daboia russelii russelii: 1,2-dimyristoyl-sn-glycero-3 phosphocholine + H2O -> 1-myristoyl-phosphorylcholine + myristic acid [Maity 2007]
Metals and ions in Daboia russelii russelii: Ca2+ (absolutely requird for the PLA2 activity of RVV-7) [Maity 2007]
Inhibitors (-) in Daboia russelii russelii: EGTA [Maity 2007]; ajmaline [Chandra 2011]; Anisic acid [Chandra 2011]; aristolochic acid [Chandra 2011]; Berberine (competitive inhibitor of phospholipase A2) [Chandra 2011]; diclofenac [Chandra 2011]; oxyphenbutazone [Chandra 2011]
Ki in Daboia russelii russelii: 0.021 mM for Berberine (at pH 8.9, temperature not specified in the publication) [Chandra 2011]
IC50 in Daboia russelii russelii: 0.087 mM for Berberine (at pH 8.9, temperature not specified in the publication) [Chandra 2011]
KM in Daboia russelii russelii: 0.02 mM for soya lecithin (at pH 8.9, temperature not specified in the publication) [Chandra 2011]
Specific activity in Daboia russelii russelii: RVV-7 cytotoxic activity versus B16F10 melanoma cells, overview [Maity 2007]; 0.121 µmol/min/mg (purified enzyme) [Maity 2007]; 0.347 µmol/min/mg (crude venom preparation) [Maity 2007]
Source tissue in Daboia russelii russelii: venom [Maity 2007, Chandra 2011]
Subunits in Daboia russelii russelii: monomer (1 * 7201-7224, mass spetrometry) [Maity 2007]
Molecular weight in Daboia russelii russelii: 6500-7000 Da (RVV-7, native PAGE) [Maity 2007]; 7201-7224 Da (RVV-7, mass spectrometry) [Maity 2007]
pH optimum in Daboia russelii russelii: 7.4 (assay at) [Maity 2007]
Temperature optimum in Daboia russelii russelii: 37 °C (assay at) [Maity 2007]
pI in Daboia russelii russelii: 9.3 (isoelectic focusing) [Maity 2007]
Thermal stability in Daboia russelii russelii: 50 °C (3 h, purified RVV-7, loss of 80% of PLA2 activity, the cytotoxic activity is unaffected) [Maity 2007]
Crystal structure in Daboia russelii russelii: phospholipase A2 complexed with berberine, hanging drop vapor diffusion method, using 5 mM CaCl2 in 25 mM sodium acetate buffer of pH 6.2 with 15% (w/v) polyethylene glycol 8000 and 0.2 M ammonium sulfate [Chandra 2011]
Purification in Daboia russelii russelii: native enzyme RVV-7 from venom purified to homogeneity after partial unfolding by 4 M urea followed by ultrafiltration and dialysis [Maity 2007]
Names used in Daboia russelii russelii: RVV-7 [Maity 2007]; PLA2 [Chandra 2011]

Protein in Bothrops asper: isoenzyme myotoxin II [Santamaria 2005]; studied in [Quiros 2007]; P20474 (precursor) [Miyabara 2006]; P20474 [Fernandez 2010]
Natural substrates and products in Bothrops asper: CTX shows myotoxic and neurotoxic activity requiring calcineurin, overview [Miyabara 2006]
Substrates and products in Bothrops asper: egg yolk phospholipid + H2O -> ? [Fernandez 2010]; sn-3-phosphatidylcholine + H2O -> ? [Fernandez 2010]
Activators (+) in Bothrops asper: Calcineurin (required for CTX myotoxic and neurotoxic activity, overview) [Miyabara 2006]
Inhibitors (-) in Bothrops asper: AnMIP (a PLA2 inhibitor isolated from Atropoides nummifer plasma, inhibitor protein DNA and amino acid sequence determination and phylogenetic analysis, 22247-22301 Da, pI 4.1-4.7, trimeric structure, inhibitory profile, overview) [Quiros 2007]
Function in Bothrops asper: physiological function (acidic PLA2-II, in contrast to the basic Asp49 counterparts present in the same venom, lacks myotoxic, cytotoxic, and anticoagulant activities. It does not show hypotensive and anti-platelet aggregation activities and is not lethal to mice at intravenous doses up to 100 microg (5.9 microg/g), indicating its lack of neurotoxic activity. It shows a moderate induction of local edema in vivo. Acidic PLA2-II does not play a key role in the pathophysiology of envenomings, its purpose may be restricted to digestive functions. Acidic and basic PLA2s form two different antigenic groups in venom) [Fernandez 2010]
Localisation in Bothrops asper: extracellular [Quiros 2007, Miyabara 2006]
Source tissue in Bothrops asper: venom [Quiros 2007, Miyabara 2006, Fernandez 2010]
Subunits in Bothrops asper: monomer (1 * 15000, SDS-PAGE, 1 * 16000, SDS-PAGE, both under reducing and non-reducing conditions) [Fernandez 2010]
Molecular weight in Bothrops asper: 14180 Da (sequence analysis) [Fernandez 2010]; 14210 Da (electrospray ionization) [Fernandez 2010]; 15000 Da (1 * 15000, SDS-PAGE, 1 * 16000, SDS-PAGE, both under reducing and non-reducing conditions) [Fernandez 2010]; 16000 Da (1 * 15000, SDS-PAGE, 1 * 16000, SDS-PAGE, both under reducing and non-reducing conditions) [Fernandez 2010]
pI in Bothrops asper: 4.9 (2D electrophoresis) [Fernandez 2010]; 5.05 (sequence analysis) [Fernandez 2010]
Cloning in Bothrops asper: cDNA cloned into the pGEM-T vector and transformed into Escherichia coli strain DH5alpha [Fernandez 2010]
Purification in Bothrops asper: by gel filtration [Fernandez 2010]
Application in Bothrops asper: medicine (C-terminal region of enzyme has bactericidal activity. Modulation of synthetic peptides based on the enzymic sequence, which have high bactericidal and endotoxin-neutralizing activity) [Santamaria 2005]
Names used in Bothrops asper: the enzyme belongs to the group II PLA2s [Quiros 2007]; myotoxin I [Quiros 2007]; PLA2 [Quiros 2007, Miyabara 2006, Fernandez 2010]; crotoxin [Miyabara 2006]; CTX [Miyabara 2006]; the enzyme belongs to the group II phospholipases A2 [Miyabara 2006]; phospholipase A2 [Fernandez 2010]

Protein in Bothrops insularis: Q8QG87 (isozyme BinTx-I; two isozymes BinTx-I and BinTx-II) [Cogo 2006]; studied in [Machado Braga 2008]
Natural substrates and products in Bothrops insularis: isozymes BinTx-I and BinTx-II show myotoxic activity in mice skeletal muscle and contribute to the neuromuscular activity of venom, overview [Cogo 2006]; the enzyme shows myonecrotic activity in rat kidneys causing mild to moderate focal acute tubular necrosis in the convoluted proximal tubules, overview [Machado Braga 2008]
Substrates and products in Bothrops insularis: 4-nitro-3-(octanoyloxy)benzoic acid + H2O -> ? [Cogo 2006]; 4-nitro-3-octanoyloxy-benzoic acid + H2O -> ? [Machado Braga 2008]
Metals and ions in Bothrops insularis: Ca2+ [Machado Braga 2008]
Localisation in Bothrops insularis: extracellular (isozymes BinTx-I and BinTx-II) [Cogo 2006]; extracellular [Machado Braga 2008]
Source tissue in Bothrops insularis: venom (isozymes BinTx-I and BinTx-II) [Cogo 2006]; venom [Machado Braga 2008]
Subunits in Bothrops insularis: x * 13975, isozyme BinTx-I, sequence calculation, x * 13788, isozyme BinTx-II, sequence calculation [Cogo 2006]; isozymes BinTx-I and BinTx-II structure modelling, overview [Cogo 2006]; x * 13984, mass spectrometry, x * 14000, SDS-PAGE [Machado Braga 2008]
Molecular weight in Bothrops insularis: 13788 Da (x * 13975, isozyme BinTx-I, sequence calculation, x * 13788, isozyme BinTx-II, sequence calculation) [Cogo 2006]; 13975 Da (x * 13975, isozyme BinTx-I, sequence calculation, x * 13788, isozyme BinTx-II, sequence calculation) [Cogo 2006]; 13984 Da (x * 13984, mass spectrometry, x * 14000, SDS-PAGE) [Machado Braga 2008]; 14000 Da (x * 13984, mass spectrometry, x * 14000, SDS-PAGE) [Machado Braga 2008]
pH optimum in Bothrops insularis: 8 (assay at) [Cogo 2006, Machado Braga 2008]
Temperature optimum in Bothrops insularis: 37 °C (assay at) [Machado Braga 2008]
pI in Bothrops insularis: 4.49 (isozyme BinTx-II, sequence calculation) [Cogo 2006]; 5.05 (isozyme BinTx-I, sequence calculation) [Cogo 2006]; 8.6 (isoelectric focusing) [Machado Braga 2008]
Cloning in Bothrops insularis: isozymes BinTx-I and BinTx-II, DNA and amino acid sequence determination and analysis, phylogenetic analysis, sequence comparisons, overview [Cogo 2006]
Purification in Bothrops insularis: native PLA2 from venom in several chromatographic steps, including gel filtration and anion exchange chromatography, to over 95% puritiy [Machado Braga 2008]
Names used in Bothrops insularis: Asp49 PLA2 [Cogo 2006]; BinTx-I [Cogo 2006]; BinTx-II [Cogo 2006]; PLA2 [Cogo 2006, Machado Braga 2008]

Protein in Echis carinatus: Indian Saw-Scawled Viper [Kemparaju 1994]; saw-scaled viper [Perumal Samy 2010]
Natural substrates and products in Echis carinatus: phospholipids + H2O -> ? (presynaptic neurotoxicity of neutral PLA2) [Kemparaju 1994]
Substrates and products in Echis carinatus: phosphatidylcholine + H2O -> 1-acylglycerophosphocholine + fatty acid [Kemparaju 1994, Perumal Samy 2010]
Metals and ions in Echis carinatus: Ca2+ [Kemparaju 1994]
Inhibitors (-) in Echis carinatus: anti-peptide antibody [Kemparaju 1994]
KM in Echis carinatus: 0.25 mM for phosphatidylcholine [Kemparaju 1994]
Specific activity in Echis carinatus: 0.4 µmol/min/mg (substrate: phosphatidylcholine) [Kemparaju 1994]; 1034 µmol/min/mg (crude venom, pH and temperature not specified in the publication) [Perumal Samy 2010]; 2312 µmol/min/mg (purified enzyme, pH and temperature not specified in the publication) [Perumal Samy 2010]
Function in Echis carinatus: physiological function (the phospholipase A2 toxin I displays a heparin binding C-terminal region, which is probably responsible for the cytotoxic and bactericidal effects. Toxin I is able to induce cytotoxicity on THP-1 cells in vitro as well as lethality in BALB/c mice. Toxin II also induces mild myotoxic effects on mouse skin, but is devoid of hemolytic effects on human erythrocytes up to 0.5 mg/ml) [Perumal Samy 2010]
Source tissue in Echis carinatus: venom [Kemparaju 1994, Perumal Samy 2010]
Subunits in Echis carinatus: x * 15000, SDS-PAGE [Perumal Samy 2010]; x * 13862, MALDI-TOF mass spectrometry [Perumal Samy 2010]
Molecular weight in Echis carinatus: 13500 Da (gel filtration) [Kemparaju 1994]; 14000 Da (SDS-PAGE) [Kemparaju 1994]; 13862 Da (x * 13862, MALDI-TOF mass spectrometry) [Perumal Samy 2010]; 15000 Da (x * 15000, SDS-PAGE) [Perumal Samy 2010]
pH optimum in Echis carinatus: 7.5-8 (EC-IV-PLA2) [Kemparaju 1994]
Temperature optimum in Echis carinatus: 50-55 °C (EC-IV-PLA2) [Kemparaju 1994]
Purification in Echis carinatus: column chromatography, electrophoresis, EC-IV-PLA2, 2.3fold [Kemparaju 1994]; C8 Sepharose column chromatography, C18 Sepharose column chromatography, and Superdex G-75 gel filtration [Perumal Samy 2010]
Application in Echis carinatus: medicine (the purified enzyme shows strong bactericidal activity against Burkholderia pseudomallei (minimum inhibitory concentration above 0.015 mg/ml) and Enterobacter aerogenes (minimum inhibitory concentration above 0.03 mg/ml)) [Perumal Samy 2010]
Names used in Echis carinatus: PLA2 [Perumal Samy 2010]; toxin I [Perumal Samy 2010]; Tx-1 [Perumal Samy 2010]

Protein in Naja melanoleuca: studied in [Franken 1992]
Substrates and products in Naja melanoleuca: 1,2-didecanoyl-sn-glycero-3-phosphocholine + H2O -> 1-decanoyl-sn-glycero-3-phosphocholine + decanoate [Franken 1992]; 1,2-didodecanoyl-sn-glycero-3-phosphocholine + H2O -> 1-decanoyl-sn-glycero-3-phosphocholine + decanoate [Franken 1992]; 1,2-diheptanoyl-sn-glycero-3-phophorylcholine + H2O -> 1-heptanoyl-sn-glycero-3-phophorylcholine + heptanoate [Franken 1992]; 1,2-diheptanoyl-sn-glycero-3-sulfate + H2O -> 1-heptanoyl-sn-glycero-3-sulfate + heptanoate [Franken 1992]; 1,2-dihexanoyl-sn-glycero-3-phosphocholine + H2O -> 1-hexanoyl-sn-glycero-3-phosphocholine + hexanoate [Franken 1992]; 1,2-dilauroyl-sn-glycero-3-phosphocholine + H2O -> 1-lauroyl-sn-glycero-3-phosphocholine + laureate [Franken 1992]; 1,2-dimyristoyl-sn-phosphatidylcholine + H2O -> 1-myristoyl-phosphorylcholine + myristic acid [Franken 1992]; 1,2-dinonanoyl-sn-glycero-3-phosphocholine + H2O -> 1-nonanoyl-sn-glycero-3-phosphocholine + nonanoate [Franken 1992]; 1,2-dioctanoyl-sn-glycero-3-phosphocholine + H2O -> 1-octanoyl-sn-glycero-3-phosphocholine + octanoate [Franken 1992]; 1,2-dioctanoyl-sn-glycero-3-phosphoglycol + H2O -> 1-octanoyl-sn-glycero-3-phosphoglycol + octanoate [Franken 1992]; 1,2-dioleoyl-sn-phosphatidylcholine + H2O -> 1-oleoyl-sn-phosphatidylcholine + oleate [Franken 1992]; 1,2-dioleoyl-sn-phosphatidylethanolamine + H2O -> 1-oleoyl-sn-phosphatidylethanolamine + oleic acid [Franken 1992]; 1,2-dipalmitoyl-phosphatidylcholine + H2O -> 1-palmitoyl-glycerophosphorylcholine + palmitic acid [Franken 1992]; 1-acyl-2-linoleoyl-3-phosphoethanolamine + H2O -> 1-acyl-3-phosphoethanolamine + linolic acid [Franken 1992]; dioleoyl phosphatidylglycerol + H2O -> ? [Franken 1992]
Specific activity in Naja melanoleuca: 210 µmol/min/mg (substrate: dioleolyl-sn-phosphatidylethanolamine) [Franken 1992]; 410 µmol/min/mg (substrate: dioleolyl-sn-phosphatidylcholine) [Franken 1992]; 530 µmol/min/mg (substrate: dioleolyl phosphatidylglycerol) [Franken 1992]; 750 µmol/min/mg (substrate: dimyristoyl-sn-phosphatidylcholine) [Franken 1992]; 1220 µmol/min/mg (substrate: 1,2-dioctanoyl-sn-glycero-3-phosphoglycol) [Franken 1992]; 3235 µmol/min/mg (substrate: 1,2-didecanoyl-sn-glycero-3-phosphocholine) [Franken 1992]; 4650 µmol/min/mg (substrate: 1,2-dilaureoyl-sn-glycero-3-phosphocholine) [Franken 1992]; 8870 µmol/min/mg (substrate: 1,2-dinonanoyl-sn-glycero-3-phosphocholine) [Franken 1992]; 11400 µmol/min/mg (substrate: 1,2-dioctanoyl-sn-glycero-3-phosphocholine) [Franken 1992]
Source tissue in Naja melanoleuca: venom [Franken 1992]

Protein in Hexaplex trunculus: studied in [Zarai 2010]
Substrates and products in Hexaplex trunculus: 1-stearoyl-2-oleoyl-3-sn-glycerophosphorylcholine + H2O -> ? [Zarai 2010]; egg yolk + H2O -> ? [Zarai 2010]; phosphatidylcholine + H2O -> 1-acylglycerophosphocholine + fatty acid [Zarai 2010]
Metals and ions in Hexaplex trunculus: Ca2+ (specific activity increases to reach its maximum in the presence of 10 mM Ca2+ using phosphatidylcholine as substrate) [Zarai 2010]
Activators (+) in Hexaplex trunculus: slight increase in phospholipase activity during the summer [Zarai 2010]; sodium deoxycholate (is required for activity, maximum activity above 4 mM) [Zarai 2010]; sodium taurodeoxycholate (is required for activity, maximum activity above 4 mM) [Zarai 2010]
Inhibitors (-) in Hexaplex trunculus: EDTA [Zarai 2010]
Specific activity in Hexaplex trunculus: 0.72 µmol/min/mg (crude extract, at 50°C and pH 8.5, with phosphatidylcholine liposomes as a substrate in the presence of 4 mM sodium taurodeoxycholate and 6 mM CaCl2) [Zarai 2010]; 180 µmol/min/mg (250fold purified enzyme, at 50°C and pH 8.5, with phosphatidylcholine liposomes as a substrate in the presence of 4 mM sodium taurodeoxycholate and 6 mM CaCl2) [Zarai 2010]
Function in Hexaplex trunculus: physiological function (exhibits hemolytic activity in intact erythrocytes and can penetrate phospholipid monolayers at high surface pressure. May be toxic to mammal cells) [Zarai 2010]
Source tissue in Hexaplex trunculus: hepatopancreas [Zarai 2010]
Subunits in Hexaplex trunculus: monomer (1 * 30000, SDS-PAGE) [Zarai 2010]
Molecular weight in Hexaplex trunculus: 30000 Da (gel filtration) [Zarai 2010]
pH optimum in Hexaplex trunculus: 8.5 [Zarai 2010]
pH range in Hexaplex trunculus: 6-10 [Zarai 2010]
Temperature optimum in Hexaplex trunculus: 50 °C [Zarai 2010]
Temperature range in Hexaplex trunculus: 35-60 °C [Zarai 2010]
pH stability in Hexaplex trunculus: 7-9 (is highly stable over a broad pH range, maintains over 100% of its maximal activity between pH 7.0 and 9.0 and 60% at pH 10. The enzyme is completely inactivated at pH 4.0 for 30 min) [Zarai 2010]
Thermal stability in Hexaplex trunculus: 40 °C (retains more than 80% or 40% of its initial activity after 30 min of incubation at 40 or 50°C, respectively. The enzyme is completely inactivated after incubation at 55°C during 30 min. Presence of substrate increases thermostability) [Zarai 2010]
Purification in Hexaplex trunculus: by ammonium sulfate and ethanol precipitation and gel filtration, to homogeneity, 250fold. Overall recovery of phospholipase activity is about 82% [Zarai 2010]
Names used in Hexaplex trunculus: marine snail digestive phospholipase A2 [Zarai 2010]; mSDPL [Zarai 2010]; phospholipase A2 [Zarai 2010]; PLA2 [Zarai 2010]

Protein in Protobothrops flavoviridis: Habu snake [Ishimaru 1980, Kihara 1976, Suzuki 1995]; studied in [Shimada 2008]
Natural substrates and products in Protobothrops flavoviridis: phospholipids + H2O -> ? [Ishimaru 1980]; phospholipids + H2O -> ? (hemolytic activity of basic PLA2) [Kihara 1976]
Substrates and products in Protobothrops flavoviridis: phosphatidylcholine + H2O -> 1-acylglycerophosphocholine + fatty acid [Ishimaru 1980]; 1-hexadecanoyl-2-(1-pyrenedecanoyl)-sn-glycero-3-phosphocholine + H2O -> ? (fluorometric determination) [Shimada 2008]
Inhibitors (-) in Protobothrops flavoviridis: N-bromosuccinimide [Ishimaru 1980]; p-bromophenacyl bromide [Ishimaru 1980]; Peptide inhibitor (purified from Habu serum, 100000 Da, heat stable, stable in neutral and basic medium) [Kihara 1976]; alpha-type phospholipase A2 inhibitor (i.e. PLIalpha, an about 75 kDa protein purified from the plasma of the Habu snake Protobothrop flavoviridis, a trimer of two homologous subunits, PLIalpha-A and PLIalpha-B, each of which contains one C-type lectin-like domain, subunit structure and inhibiton specificity, overview. The protein recovers from 6 M guanidine HCl treatment to about 33% inhibition of enzyme activity at 25°C) [Shimada 2008]
Specific activity in Protobothrops flavoviridis: 1300 µmol/min/mg (egg yolk lipoprotein assay) [Ishimaru 1980]; 6410 µmol/min/mg (substrate: egg yolk suspension) [Kihara 1976]
Localisation in Protobothrops flavoviridis: extracellular [Shimada 2008]
Source tissue in Protobothrops flavoviridis: venom [Ishimaru 1980, Kihara 1976, Suzuki 1995, Shimada 2008]
Subunits in Protobothrops flavoviridis: dimer (2 * 14000, identical subunits, gel filtration, SDS-PAGE) [Ishimaru 1980]; dimer (2 * 14000, identical subunits, dimerization observed in crystal) [Suzuki 1995]
Molecular weight in Protobothrops flavoviridis: 14000 Da (SDS-PAGE) [Ishimaru 1980]; 28000 Da (gel filtration) [Ishimaru 1980]; 14000 Da [Suzuki 1995]
pH optimum in Protobothrops flavoviridis: 7.5 (assay at) [Shimada 2008]
Oxidation stability in Protobothrops flavoviridis: oxidation with N-bromosuccinimide at pH 4, complete loss of activity when two Trp residues per subunit are oxidized [Ishimaru 1980]
Crystal structure in Protobothrops flavoviridis: 1.5 A resolution, R-factor of 0.175 [Suzuki 1995]
Purification in Protobothrops flavoviridis: ion-exchange chromatography, gel-filtration, 11fold [Ishimaru 1980]; gel filtration, affinity chromatography [Kihara 1976]
Names used in Protobothrops flavoviridis: alpha-type phospholipase A2 [Shimada 2008]

Protein in Pagrus major: Chrysophrys major, red sea bream [Uchiyama 2002]; red sea bream [Iijima 2000]
Substrates and products in Pagrus major: 1-palmitoyl-2-oleoyl-sn-glycero-3-phosphocholine + H2O -> 1-palmitoyl-sn-glycero-3-phosphocholine + oleic acid [Uchiyama 2002, Iijima 2000]; phosphatidylcholine + H2O -> 1-acylglycerophosphocholine + fatty acid [Iijima 2000]
Metals and ions in Pagrus major: Ca2+ (requirement, optimal concentration: 2-40 mM) [Iijima 2000]
Activators (+) in Pagrus major: sodium cholate (stimulates, optimal concentration: 6-8 mM) [Iijima 2000]
Inhibitors (-) in Pagrus major: EDTA (complete inhibition at 1 mM) [Iijima 2000]; EGTA (complete inhibition at 1 mM) [Iijima 2000]; Sodium dodecyl sulfate [Iijima 2000]
Specific activity in Pagrus major: 1143 µmol/min/mg (isoform G-2 PLA2) [Iijima 2000]; 1293 µmol/min/mg (isoform G-3 PLA2) [Iijima 2000]; 1294 µmol/min/mg (isoform G-1 PLA2) [Iijima 2000]
Source tissue in Pagrus major: gill (highest activity) [Uchiyama 2002, Iijima 2000]; heart [Uchiyama 2002, Iijima 2000]; hepatopancreas [Uchiyama 2002, Iijima 2000]; intestine [Uchiyama 2002, Iijima 2000]; kidney [Uchiyama 2002]; pyloric region [Uchiyama 2002]; adipose tissue [Iijima 2000]; testis [Iijima 2000]
Molecular weight in Pagrus major: 15000 Da (SDS-PAGE) [Iijima 2000]
pH optimum in Pagrus major: 9-10 [Iijima 2000]
Cloning in Pagrus major: isoform G-3 PLA2 [Iijima 2000]
Purification in Pagrus major: isoforms G-1 PLA2, G-1 PLA2, G-3 PLA2 [Iijima 2000]

Protein in Solanum tuberosum: studied in [Hirschberg 2001]
Substrates and products in Solanum tuberosum: 1,2-dinonanoyl-sn-glycero-3-phosphocholine + H2O -> ? [Hirschberg 2001]; 1,2-dioctanoyl-sn-glycero-3-phosphocholine + H2O -> 1-octanoyl-sn-glycero-3-phosphocholine + octanoate [Hirschberg 2001]; 4-nitrophenyl caprate + H2O -> 4-nitrophenol + capric acid [Hirschberg 2001]; enzyme is active towards mono-acyl-glycerolphosphocholines, increasing activity with increasing chain lengths from C12 to C16 [Hirschberg 2001]
Inhibitors (-) in Solanum tuberosum: methyl-4-nitrophenyl-octylphosphonate (inactivates at 100fold molar excess) [Hirschberg 2001]
Specific activity in Solanum tuberosum: 15 µmol/min/mg (4-nitrophenylcaprate as substrate) [Hirschberg 2001]; 109 µmol/min/mg (1,2-dinonanoyl-sn-glycero-3-phosphocholine as substrate) [Hirschberg 2001]; 127 µmol/min/mg (1,2-diocytanoyl-sn-glycero-3-phosphocholine as substrate) [Hirschberg 2001]
Source tissue in Solanum tuberosum: tuber [Hirschberg 2001]
Variants in Solanum tuberosum: D192A (no enzymatic activity) [Hirschberg 2001]; H175N (10% of wild-type activity) [Hirschberg 2001]; H288N (as active as wild-type enzyme) [Hirschberg 2001]; K17A (no enzymatic activity) [Hirschberg 2001]; S10C (29% of wild-type activity) [Hirschberg 2001]; S10T (25% of wild-type activity) [Hirschberg 2001]; S234C (no enzymatic activity) [Hirschberg 2001]; S234T (no enzymatic activity) [Hirschberg 2001]; S54A (no enzymatic activity) [Hirschberg 2001]; S54C (1% of wild-type activity) [Hirschberg 2001]; S54T (no enzymatic activity) [Hirschberg 2001]
Molecular weight in Solanum tuberosum: 56000 Da (SDS-PAGE) [Hirschberg 2001]
Cloning in Solanum tuberosum: expressed in Escherichia coli [Hirschberg 2001]
Names used in Solanum tuberosum: patatin [Hirschberg 2001]

References:
[Kemparaju 1994] Kemparaju, K.; Prasad, B.N.; Gowda, V.T. Purification of a basic phospholipase A2 from Indian Saw-Scawled Viper (Echis carinatus) venom: characterization of antigenic, catalytic and pharmacological properties (1994), Toxicon, 32, 1187-1196.
[Franken 1992] Franken, P.A.; van den Berg, L.; Huang, J.; Gunyuzlu, P.; Lugtigheid, R.B.; Verheij, H.M.; de Haas, G.H. Purification and characterization of a mutant human platelet phospholipase A2 expressed in Escherichia coli (1992), Eur. J. Biochem., 203, 89-98.
[Ishimaru 1980] Ishimaru, K.; Kihara, H.; Ohno, M. Purification and properties of phospholipase A2 from venom of Trimeresurus flavoviridis (Habu snake) (1980), J. Biochem., 88, 443-451.
[Kihara 1976] Kihara, H. Studies on phospholipase A in Trimeresurus flavoviridis venom. Purification and some properties pf phospholipase A inhibitor in Habu serum (1976), J. Biochem., 80, 341-349.
[Suzuki 1995] Suzuki, A.; Matsueda, E.; Yamane, T.; Ashida, T.; Kihara, H.; Ohno, M. Crystal structure analysis of phospholipase A2 from Trimesurus flavoviridis (Habu snake) venom at 1.5 A resolution (1995), J. Biochem., 117, 730-740.
[Uchiyama 2002] Uchiyama, S.; Fujikawa, Y.; Uematsu, K.; Matsuda, H.; Aida, S.; Iijima, N. Localization of group IB phospholipase A2 isoform in the gills of the red sea bream, Pagrus (Chrysophrys) major (2002), Comp. Biochem. Physiol. B, 132B, 671-683.
[Hirschberg 2001] Hirschberg, H.J.H.B.; Simons, J.W.F.A.; Dekker, N.; Egmond, M.R. Cloning, expression, purification and characterization of patatin, a novel phospholipase A (2001), Eur. J. Biochem., 268, 5037-5044.
[Iijima 2000] Iijima, N.; Uchiyama, S.; Fujikawa, Y.; Esaka, M. Purification, characterization, and molecular cloning of group I phospholipases A2 from the gills of the red sea bream, Pagrus major (2000), Lipids, 35, 1359-1370.
[Santamaria 2005] Santamaria, C.; Larios, S.; Angulo, Y.; Pizarro-Cerda, J.; Gorvel, J.P.; Moreno, E.; Lomonte, B. Antimicrobial activity of myotoxic phospholipases A2 from crotalid snake venoms and synthetic peptide variants derived from their C-terminal region (2005), Toxicon, 45, 807-815.
[Santos 2007] Santos, K.F.; Murakami, M.T.; Cintra, A.C.; Toyama, M.H.; Marangoni, S.; Forrer, V.P.; Brandao Neto, J.R.; Polikarpov, I.; Arni, R.K. Crystallization and preliminary X-ray crystallographic analysis of the heterodimeric crotoxin complex and the isolated subunits crotapotin and phospholipase A2 (2007), Acta Crystallogr. Sect. F, 63, 287-290.
[Cogo 2006] Cogo, J.C.; Lilla, S.; Souza, G.H.; Hyslop, S.; de Nucci, G. Purification, sequencing and structural analysis of two acidic phospholipases A2 from the venom of Bothrops insularis (jararaca ilhoa) (2006), Biochimie, 88, 1947-1959.
[Quiros 2007] Quiros, S.; Alape-Giron, A.; Angulo, Y.; Lomonte, B. Isolation, characterization and molecular cloning of AnMIP, a new alpha-type phospholipase A2 myotoxin inhibitor from the plasma of the snake Atropoides nummifer (Viperidae: Crotalinae) (2007), Comp. Biochem. Physiol. B, 146, 60-68.
[Miyabara 2006] Miyabara, E.H.; Baptista, I.L.; Lomonte, B.; Selistre-de-Araujo, H.S.; Gutierrez, J.M.; Moriscot, A.S. Effect of calcineurin inhibitors on myotoxic activity of crotoxin and Bothrops asper phospholipase A2 myotoxins in vivo and in vitro (2006), Comp. Biochem. Physiol. C, 143, 284-294.
[Maity 2007] Maity, G.; Mandal, S.; Chatterjee, A.; Bhattacharyya, D. Purification and characterization of a low molecular weight multifunctional cytotoxic phospholipase A2 from Russells viper venom (2007), J. Chromatogr. B, 845, 232-243.
[Marchi-Salvador 2008] Marchi-Salvador, D.P.; Correa, L.C.; Magro, A.J.; Oliveira, C.Z.; Soares, A.M.; Fontes, M.R. Insights into the role of oligomeric state on the biological activities of crotoxin: crystal structure of a tetrameric phospholipase A2 formed by two isoforms of crotoxin B from Crotalus durissus terrificus venom (2008), Proteins, 72, 883-891.
[Machado Braga 2008] Machado Braga, M.D.; Costa Martins, A.M.; Alves, C.D.; Beserra de Menezes, D.; Martins, R.D.; Ferreira Barbosa, P.S.; Oliveira, I.M.; Toyama, M.H.; Toyama, D.O.; dos Santos Diz Filho, E.B.; Ramos Fagundes, F.H.; Fonteles, M.C.; Azul Monteiro, H.S. Purification and renal effects of phospholipase A2 isolated from Bothrops insularis venom (2008), Toxicon, 51, 181-190.
[Shimada 2008] Shimada, A.; Ohkura, N.; Hayashi, K.; Samejima, Y.; Omori-Satoh, T.; Inoue, S.; Ikeda, K. Subunit structure and inhibition specificity of alpha-type phospholipase A2 inhibitor from Protobothrops flavoviridis (2008), Toxicon, 51, 787-796.
[Zarai 2010] Zarai, Z.; Bacha, A.B.; Horchani, H.; Bezzine, S.; Zouari, N.; Gargouri, Y.; Mejdoub, H. A novel hepatopancreatic phospholipase A2 from Hexaplex trunculus with digestive and toxic activities (2010), Arch. Biochem. Biophys., 494, 121-129.
[Fernandez 2010] Fernandez, J.; Gutierrez, J.M.; Angulo, Y.; Sanz, L.; Juarez, P.; Calvete, J.J.; Lomonte, B. Isolation of an acidic phospholipase A2 from the venom of the snake Bothrops asper of Costa Rica: biochemical and toxicological characterization (2010), Biochimie, 92, 273-283.
[Chandra 2011] Chandra, D.; Prasanth, G.; Singh, N.; Kumar, S.; Jithesh, O.; Sadasivan, C.; Sharma, S.; Singh, T.; Haridas, M. Identification of a novel and potent inhibitor of phospholipase A 2 in a medicinal plant: Crystal structure at 1.93 A and Surface Plasmon Resonance analysis of phospholipase A2 complexed with berberine (2011), Biochim. Biophys. Acta, 1814, 657-663.
[Perumal Samy 2010] Perumal Samy, R.; Gopalakrishnakone, P.; Bow, H.; Puspharaj, P.N.; Chow, V.T. Identification and characterization of a phospholipase A2 from the venom of the Saw-scaled viper: Novel bactericidal and membrane damaging activities (2010), Biochimie, 92, 1854-1866.
[Vieira 2013] Vieira, L.F.; Magro, A.J.; Fernandes, C.A.; de Souza, B.M.; Cavalcante, W.L.; Palma, M.S.; Rosa, J.C.; Fuly, A.L.; Fontes, M.R.; Gallacci, M.; Butzke, D.S.; Calderon, L.A.; Stabeli, R.G.; Giglio, J.R.; Soares, A.M. Biochemical, functional, structural and phylogenetic studies on Intercro, a new isoform phospholipase A2 from Crotalus durissus terrificus snake venom (2013), Biochimie, 95, 2365-2375.